Complex: NMDA receptor complex (Grin1, Grin2b) heterotetramer
Organism: Mus musculus
Source: CORUM 5.0

Subunits:
1. Grin1
2. Grin2b